multiple organisms: enzymatic reactions outside pathways, no EC number (part 5 of 5)

Source: MetaCyc

Reactions (part 5 of 5):
- 3-ethyl-2-oxosuccinate + H+ => 2-oxovalerate + CO2 (RXN-18211)
   enzyme: 3-isopropylmalate dehydrogenase [Saccharomyces cerevisiae], encoded by LEU2 (YCL018W)
- 4,4'-diaponeurosporen-1,1-diol => 4,4'-diaponeurosporenal + H2O (RXN-19154)
   enzyme: 4,4'-diaponeurosporene oxygenase [Staphylococcus aureus], encoded by crtP (NWMN_2464)
- betaine aldehyde + oxygen + H2O => glycine betaine + hydrogen peroxide + H+ (EC 1.1.3.17; CHOLINE-OXIDASEII-RXN)
   enzyme: betaine aldehyde oxidase [Arthrobacter globiformis], encoded by codA (Q7X2H8); cofactors: FAD
   enzyme: betaine aldehyde oxidase [Aspergillus fumigatus A1163], encoded by CHOA (B0YA55); cofactors: FAD; located in cytosol
- 4α-formyl-4β-methyl-5α-cholesta-8-en-3β-ol + oxygen + 2 ferrocytochrome b5 + H+ => 4α-carboxy-4β-methyl-5α-cholesta-8-en-3β-ol + H2O + 2 ferricytochrome b5 (EC 1.14.13.72; RXN66-17)
   enzyme: 4α-formyl-4β-methyl-5α-cholesta-8-en-3β-ol 4-hydroxylase [Homo sapiens], encoded by MSMO1 (Q15800); located in endoplasmic reticulum membrane, plasma membrane (sensu Animalia)
- a protopanaxadiol-type ginsenoside with two glucosyl residues at position 3 + H2O => a protopanaxadiol-type ginsenoside with one glucosyl residue at position 3 + D-glucopyranose (RXN-11131)
   enzyme: protopanaxadiol ginsenoside 3-O-β-glucosidase, gene not recorded (protein ginsenosidase type I)
- D-ribose 5-phosphate + D-glyceraldehyde 3-phosphate + ammonia => pyridoxal 5'-phosphate + 4 H2O + phosphate (RXN-12590)
   enzyme: pyridoxal 5′-phosphate synthase (glutamine hydrolyzing) [Saccharomyces cerevisiae], encoded by SNZ1 (YMR096W), SNO1 (YMR095C)
- formaldehyde + a mycofactocinone + H2O => formate + a mycofactocinol + H+ (RXN-21248)
   enzyme: Methanol:N,N-dimethyl-4-nitrosoaniline oxidoreductase [Mycobacterium sp. DSM 3803], encoded by mdo (C5MRT8)
- 4-dehydro-tetracenomycin C + NADPH + H+ => tetracenomycin C + NADP+ (RXN-18107)
   enzyme: Tetracenomycin A2 monooxygenase-dioxygenase [Streptomyces glaucescens], encoded by tcmG (P39888)
- N, N-dihydroxytrihomomethionine + H+ <=> (E)-6-(methylsulfanyl)hexanal oxime + H2O + CO2 (RXN-13023)
   enzyme: Dihomomethionine N-hydroxylase [Arabidopsis thaliana], encoded by CYP79F1 (At1g16410)
- a [histone H3]-N6,N6-dimethyl-L-lysine-4 + 2-oxoglutarate + oxygen => a [histone H3]-N6-methyl-L-lysine-4 + formaldehyde + succinate + CO2 (RXN-20628)
   enzyme: Lysine-specific demethylase 5C [Homo sapiens], encoded by KDM5C (P41229); located in cytosol, nuclear lumen, nucleus
   enzyme: Lysine-specific demethylase 5D [Homo sapiens], encoded by KDM5D (Q9BY66); located in nucleus, nucleolus
   enzyme: Lysine-specific demethylase 5B [Homo sapiens], encoded by KDM5B (Q9UGL1); located in cytosol, nucleus
   enzyme: Lysine-specific demethylase 5A [Homo sapiens], encoded by KDM5A (P29375); located in nucleolus, nucleus
- S-(4-hydroxy-3-methylbutan-2-yl)-L-cysteine => 2-aminoprop-2-enoate + 2-methyl-3-sulfanylbutan-1-ol (RXN-19551)
   enzyme: Cysteine-S-conjugate beta-lyase [Corynebacterium striatum], encoded by metC (Q64HC5)
- S-adenosyl-L-methionine + a [histone H3] N6-methyl-L-lysine-27 => S-adenosyl-L-homocysteine + a [histone H3] N6,N6-dimethyl-L-lysine-27 + H+ (RXN-20606)
   enzyme: Histone-lysine N-methyltransferase EZH2 [Homo sapiens], encoded by KMT6A (Q15910); located in nucleus, cytoplasm, nuclear lumen
   enzyme: Histone-lysine N-methyltransferase EZH1 [Homo sapiens], encoded by KMT6B (Q92800); located in nuclear lumen, nucleus
- 2-(phosphinatomethylidene)butanedioate + H2O <=> 3-(hydroxyphosphonoylmethyl)malate (RXN-17528)
   enzyme: enzyme [Kitasatospora phosalacinea], encoded by pmi (A0A0M3N196)
   enzyme: Phosphinomethylmalate isomerase [Streptomyces viridochromogenes], encoded by pmi (SSQG_01043)
- L-glutamate γ-monohydroxamate + H2O => L-glutamate + hydroxylamine + H+ (RXN1R65-43)
   enzyme: γ-L-glutamyl hydroxamate hydrolase [Salmonella enterica], encoded by yfeJ (STM2437); inhibited by acivicin (irreversible); located in cytosol
- D-alanine + pyridoxal 5'-phosphate <=> pyruvate + pyridoxamine 5'-phosphate (RXN0-5240)
   enzyme: D-alanine transaminase [Escherichia coli], encoded by glyA (b2551); located in cytosol
- S-adenosyl-L-methionine + a 71-hydroxybacteriochlorophyllide d + H2O => a 71,71-dihydroxybacteriochlorophyllide d + 5'-deoxyadenosine + L-methionine + H+ (RXN-18424)
   enzyme: Bacteriochlorophyllide c C-7(1)-hydroxylase [Chlorobaculum limnaeum], encoded by bciD (BIU88_11010)
- S-adenosyl-L-methionine + [protein]-Nω-methyl-L-arginine <=> S-adenosyl-L-homocysteine + [protein]-Nω,Nω-dimethyl-L-arginine + H+ (RXN-16891)
   enzyme: Protein arginine N-methyltransferase 2 [Homo sapiens], encoded by PRMT2 (P55345); located in cytosol, cytoplasm, nucleolus, nuclear lumen, nucleus
   enzyme: Protein arginine N-methyltransferase 3 [Homo sapiens], encoded by PRMT3 (O60678); located in ribosome, cytosol, cytoplasm
   enzyme: Histone-arginine methyltransferase CARM1 [Homo sapiens], encoded by PRMT4 (Q86X55); located in nucleus, cytosol, cytoplasm, nuclear lumen
   enzyme: Protein arginine N-methyltransferase 6 [Homo sapiens], encoded by PRMT6 (Q96LA8); located in cytosol, nucleolus, nucleus
   enzyme: Protein arginine N-methyltransferase 8 [Homo sapiens], encoded by PRMT8 (Q9NR22); located in plasma membrane (sensu Animalia), cytosol
- nitrite + 2 reduced unknown electron carrier + H+ <=> hydroxylamine + H2O + 2 oxidized unknown electron carrier (RXN-3462)
   enzyme: hydroxylamine oxidoreductase [planctomycete KSU-1], encoded by hao (A9ZRZ6)
   enzyme: hydroxylamine oxidoreductase, gene not recorded (protein hydrazine/hydroxylamine oxidoreductase subunit); inhibited by hydrogen peroxide, azide
- a [histone H3]-N6,N6-dimethyl-L-lysine-4 + H2O + an oxidized unknown electron carrier => a [histone H3]-N6-methyl-L-lysine-4 + formaldehyde + a reduced unknown electron carrier (RXN66-607)
   enzyme: Lysine-specific histone demethylase 2 [Homo sapiens], encoded by KDM1B (Q8NB78); located in nucleus
   enzyme: Lysine-specific histone demethylase 1A [Homo sapiens], encoded by KDM1A (O60341); located in nuclear lumen, nucleus
- 2'-N,N-dihydroxy-nocardicin c => nocardicin A + H2O (RXN-17842)
   enzyme: Nocardicin C N-oxygenase [Nocardia uniformis], encoded by nocL (Q5J1R4)
- 4-hydroxylaminobenzoate + oxygen => 4-nitrobenzoate + H2O (RXN-12213)
   enzyme: 4-aminobenzoate N-oxygenase [Streptomyces thioluteus], encoded by aurF (Q70KH9)
   enzyme: enzyme [Streptomyces orinoci], encoded by norF (B4ER90)
- UDP-α-D-glucose + 4-aminobenzoate => p-aminobenzoate-β-D-glucopyranosyl ester + UDP (RXN-6142)
   enzyme: UDPG:p-aminobenzoate glucosyltransferase, gene not recorded
- (20S)-ginsenoside Rh2 + H2O => (20S)-protopanaxadiol + D-glucopyranose (RXN-14615)
   enzyme: ginsenoside Rh2 3-O-glucosidase [Terrabacter ginsenosidimutans], encoded by bgpA (D2KAT1); inhibited by Hg2+
- 4,4-dimethyl-14α-formyl-5α-cholesta-8-en-3β-ol + oxygen + a reduced [NADPH-hemoprotein reductase] => 4,4-dimethyl-5-α-cholesta-8,14-dien-3-β-ol + formate + H2O + an oxidized [NADPH-hemoprotein reductase] + H+ (EC 1.14.13.70; RXN66-13)
   enzyme: 4,4-dimethyl-14α-formyl-5α-cholesta-8-en-3β-ol deformylase [Homo sapiens], encoded by CYP51A1 (Q16850); located in endoplasmic reticulum
- ginsenoside Rg2 + H2O <=> ginsenoside Rh1 + L-rhamnopyranose (RXN-14585)
   enzyme: ginsenoside Rg2 6-O-rhamnosidase, gene not recorded (protein ginsenosidase type IV); activated by Mg2+; inhibited by Fe2+, Cu2+
- (2Z,4S,5R)-2-amino-4,5,6-trihydroxyhex-2-enoate => (4S,5R)-4,5,6-trihydroxy-2-iminohexanoate (RXN-15572)
   enzyme: enzyme [Pseudomonas simiae], encoded by PS417_12125 (A0A1N7U313)
- 4β-hydroxymethyl-4α-methyl-5α-cholesta-8,24-dien-3β-ol + NADH + oxygen + H+ => 4β-formyl-4α-methyl-5α-cholesta-8,24-dien-3β-ol + NAD+ + 2 H2O (RXN-20113)
   enzyme: 4beta-methylsterol monooxygenase [Methylococcus capsulatus], encoded by sdmA (MCA1016)
- tetracenomycin A2 + oxygen + NADPH + H+ => 4-hydroxytetracenomycin A2 + H2O + NADP+ (RXN-18104)
   enzyme: Tetracenomycin A2 monooxygenase-dioxygenase [Streptomyces glaucescens], encoded by tcmG (P39888)
- N,N-dihydroxy-L-dihomomethionine + H+ <=> (E)-5-(methylsulfanyl)pentanal oxime + H2O + CO2 (RXN-13020)
   enzyme: Dihomomethionine N-hydroxylase [Arabidopsis thaliana], encoded by CYP79F1 (At1g16410)
- a [histone H3] N6,N6,N6-trimethyl-L-lysine-36 + 2-oxoglutarate + oxygen => a [histone H3] N6,N6-dimethyl-L-lysine-36 + formaldehyde + succinate + CO2 (RXN-20625)
   enzyme: Lysine-specific demethylase 4A [Homo sapiens], encoded by KDM4A (O75164); located in cytosol, cytoplasm, nucleus, nucleolus
   enzyme: Lysine-specific demethylase 4B [Homo sapiens], encoded by KDM4B (O94953); located in nucleus
   enzyme: Lysine-specific demethylase 4C [Homo sapiens], encoded by KDM4C (Q9H3R0); located in nucleus, nuclear lumen
- N,N-dihydroxyhexahomomethioniate + H+ <=> (E)-9-(methylsulfanyl)nonanal oxime + H2O + CO2 (RXN-12991)
   enzyme: Dihomomethionine N-hydroxylase [Arabidopsis thaliana], encoded by CYP79F1 (At1g16410)
   enzyme: Hexahomomethionine N-hydroxylase [Arabidopsis thaliana], encoded by CYP79F2 (At1g16400)
- S-(6-hydroxy-4-methylhexan-4-yl)-L-cysteine => 2-aminoprop-2-enoate + 3-methyl-3-sulfanylhexan-1-ol (RXN-19545)
   enzyme: Cysteine-S-conjugate beta-lyase [Corynebacterium striatum], encoded by metC (Q64HC5)
- 4α-methylhydroxy-5α-cholest-7-en-3β-ol + 2 ferrocytochrome b5 + oxygen + 2 H+ => 4α-formyl-5α-cholest-7-en-3β-ol + 2 ferricytochrome b5 + 2 H2O (RXN-21163)
   enzyme: enzyme [Solanum lycopersicum], encoded by SMO4 (K4C357); located in endoplasmic reticulum membrane
   enzyme: enzyme [Nicotiana benthamiana], encoded by SMO4 (Q5J954)
- 24-methylenecycloartanol + 2 ferrocytochrome b5 + oxygen + 2 H+ => 4α-hydroxymethyl,4β,14α-dimethyl-9β,19-cyclo-5α-ergost-24(24^1)-en-3β-ol + 2 ferricytochrome b5 + H2O (EC 1.14.13; RXN-11926)
   enzyme: Methylsterol monooxygenase 1-3 [Arabidopsis thaliana], encoded by SMO1-3 (At4g22755)
   enzyme: Methylsterol monooxygenase 1-2 [Arabidopsis thaliana], encoded by SMO1-2 (At4g22756)
   enzyme: Methylsterol monooxygenase 1-1 [Arabidopsis thaliana], encoded by SMO1-1 (At4g12110)
- 3-hydroxyechinenone + oxygen + a reduced unknown electron carrier => 3,4'-dihydroxyechinenone + H2O + an oxidized unknown electron carrier (RXN-18970)
   enzyme: enzyme [Xanthophyllomyces dendrorhous], encoded by crtS (Q3HR17)
- 2-fluoromuconate + H+ <=> (+)-5-fluoromuconolactone (RXN-10122)
   enzyme: 2-fluoromuconate cycloisomerase, encoded by clcB2 (Q8G9L1); cofactors: Mn2+
- 7,8-diaminopelargonate + CO2 => (7R,8S)-8-amino-7-(carboxyamino)nonanoate + 2 H+ (RXN1ZN3-9)
   enzyme: enzyme [Bacillus subtilis], encoded by bioD
   enzyme: ATP-dependent dethiobiotin synthetase BioD 1 [Escherichia coli], encoded by bioD (b0778); located in cytosol
- 5-amino-6-(5-phospho-D-ribosylamino)uracil + H2O => 5,6-diaminouracil + D-ribofuranose 5-phosphate (RXN-19407)
   enzyme: 5-amino-6-(D-ribitylamino)uracil glycosidase [Escherichia coli], encoded by ybiA (b0798)
- H+ + cyclohexane + oxygen + NADPH => cyclohexanol + H2O + NADP+ (RXN-8697)
   enzyme: soluble butane monooxygenase [Brachymonas petroleovorans], encoded by bmoX (Q5VJ90) + bmoY (Q5VJ89) + bmoZ (Q5VJ87) + bmoB (Q5VJ88)
   enzyme: cyclohexane hydroxylase [Brachymonas petroleovorans], encoded by bmoC
- S-adenosyl-L-methionine + a 71-hydroxybacteriochlorophyllide c + H2O => a 71,71-dihydroxybacteriochlorophyllide c + 5'-deoxyadenosine + L-methionine + H+ (RXN-18412)
   enzyme: Bacteriochlorophyllide c C-7(1)-hydroxylase [Chlorobaculum limnaeum], encoded by bciD (BIU88_11010)
- ATP + an [RNA 3'-phosphate cyclase]-L-histidine => an [RNA 3'-phosphate cyclase]-Nτ-(5'-adenylyl)-L-histidine + diphosphate (RXN-17930)
   enzyme: RNA 3'-terminal phosphate cyclase [Escherichia coli], encoded by rtcA (b4475); located in cytosol
   enzyme: enzyme [Methanothermobacter thermautotrophicus], encoded by MthRnl (O27289)
- NAD+ <=> cyclic ADP-ribose + nicotinamide (RXN-13872)
   enzyme: ADP-ribosyl cyclase [Homo sapiens], encoded by CD38 (P28907)
- 2 Fe2+ + hydrogen peroxide + 2 H2O => 2 [FeO(OH)] monomer + 4 H+ (RXN-15293)
   enzyme: Bacterial non-heme ferritin [Escherichia coli], encoded by ftnA (b1905); located in cytosol
- 4-hydroxy-2,2'-bipyrrole-5-carbaldehyde + 2-methyl-3-pentyl-1H-pyrrole + ATP <=> norprodigiosin + ADP + phosphate + H+ (RXN-15788)
   enzyme: norprodigiosin synthase [Serratia marcescens], encoded by pigC (Q5W252)
- Cr6+ + 2 NAD(P)H + oxygen => Cr3+ + 2 NAD(P)+ + superoxide + 2 H+ (RXN0-3381)
   enzyme: chromate reductase [Escherichia coli], encoded by yieF (b3713); cofactors: FMN; located in cytosol
   enzyme: chromate reductase [Pseudomonas putida], encoded by chrR (PP_4138); located in cytosol
- S-adenosyl-L-methionine + an N terminal N-methyl-PPK-[protein] => S-adenosyl-L-homocysteine + an N terminal N,N-dimethyl-PPK-[protein] + H+ (RXN-13228)
   enzyme: N-terminal Xaa-Pro-Lys N-methyltransferase 1 [Homo sapiens], encoded by NTMT1 (AD-003)
- H+ + sinapoyl-CoA + NADPH <=> sinapaldehyde + NADP+ + coenzyme A (RXN-1124)
   enzyme: sinapoyl coenzyme A reductase [Arabidopsis thaliana], encoded by CCR1 (At1g15950)
- p-nitrophenyl-β-D-glucopyranoside + H2O => 4-nitrophenol + D-glucopyranose + H+ (RXN-14722)
   enzyme: p-nitrophenyl-β-D-glucopyranoside glucosydase, gene not recorded (protein ginsenosidase type II monomer)
- 4 Cu2+ + oxygen + 4 NADH => 4 Cu+ + 2 H2O + 4 NAD+ (RXN0-7363)
   enzyme: Probable pyridine nucleotide-disulfide oxidoreductase RclA [Escherichia coli], encoded by rclA (b0304); located in cytosol
- 4α-hydroxymethyl-4β-methyl-5α-cholesta-8,24-dien-3β-ol + 2 ferrocytochrome b5 + oxygen + 2 H+ => 4α-formyl-4β-methyl-5α-cholesta-8,24-dien-3β-ol + 2 ferricytochrome b5 + 2 H2O (EC 1.14.13.72; RXN66-311)
   enzyme: 4α-hydroxymethyl-4β-methyl-5α-cholesta-8,24-dien-3β-ol dehydrogenase [Homo sapiens], encoded by MSMO1 (Q15800); located in endoplasmic reticulum membrane, plasma membrane (sensu Animalia)
   enzyme: 4α-hydroxymethyl-4β-methyl-5α-cholesta-8,24-dien-3β-ol dehydrogenase [Saccharomyces cerevisiae], encoded by ERG25 (YGR060W)
- S-adenosyl-L-methionine + an N-methylornithine lipid => S-adenosyl-L-homocysteine + an N,N-dimethylornithine lipid + H+ (RXN-18675)
   enzyme: Ornithine lipid N-methyltransferase [Singulisphaera acidiphila], encoded by olsG (Sinac_1600)
- 4α-hydroxymethyl-5α-cholesta-8-en-3β-ol + oxygen + 2 ferrocytochrome b5 + 2 H+ => 4α-formyl-5α-cholesta-8-en-3β-ol + 2 H2O + 2 ferricytochrome b5 (EC 1.14.13.72; RXN66-21)
   enzyme: 4α-hydroxymethyl-5α-cholesta-8-en-3β-ol 4-dehydrogenase [Homo sapiens], encoded by MSMO1 (Q15800); located in endoplasmic reticulum membrane, plasma membrane (sensu Animalia)
- ginsenoside C-Mc1 + H2O => ginsenoside Mc + D-glucopyranose (RXN-14612)
   enzyme: ginsenoside C-Mc1 3-O-glucosidase [Terrabacter ginsenosidimutans], encoded by bgpA (D2KAT1); inhibited by Hg2+
- a double stranded DNA + H2O => 2 5'-phosphooligonucleotide (RXN0-7100)
   enzyme: DNA endonuclease [Escherichia coli], encoded by ralR (b1348); cofactors: Mg2+, Ca2+
   enzyme: recombination-promoting nuclease [Escherichia coli], encoded by rpnA (b3411); cofactors: Mg2+; activated by Ca2+
- ginsenoside Rg1 + H2O <=> ginsenoside F1 + D-glucopyranose (RXN-14582)
   enzyme: ginsenoside Rg1 6-O-glucosidase, gene not recorded (protein ginsenosidase type IV); activated by Mg2+; inhibited by Fe2+, Cu2+
- a [protein] S-acetyl-L-cysteine + acetyl-CoA <=> acetoacetyl-CoA + a [protein]-L-cysteine (RXN-20155)
   enzyme: enzyme [Arabidopsis thaliana], encoded by AACT1, AACT2
   enzyme: Beta-ketothiolase BktB [Cupriavidus necator], encoded by bktB (H16_A1445)
   enzyme: Acetyl-CoA acetyltransferase [Methanothermococcus thermolithotrophicus], encoded by mvaE (A0A384E138)
   enzyme: enzyme [Pseudomonas simiae], encoded by PS417_10515 (A0A1N7U0F8)
   enzyme: Acetyl-CoA acetyltransferase [Clostridium acetobutylicum], encoded by thl (CA_C2873); located in cytosol
   enzyme: Acetyl-CoA acetyltransferase [Saccharomyces cerevisiae], encoded by ERG10 (YPL028W); located in cytoplasm
   enzyme: Acetyl-CoA acetyltransferase [Cupriavidus necator], encoded by phbA (H16_A1438)
   enzyme: Acetyl-CoA acetyltransferase, cytosolic [Homo sapiens], encoded by ACAT2 (Q9BWD1)
   enzyme: Acetyl-CoA acetyltransferase, mitochondrial [Homo sapiens], encoded by ACAT1 (P24752)
   enzyme: enzyme [Clostridium kluyveri], encoded by thlA1 (A5N3I5)
   enzyme: enzyme [Cereibacter sphaeroides], encoded by phaA (Q3IZW1)
   enzyme: enzyme [Metallosphaera sedula], encoded by Msed_0656 (A4YEH9)
   enzyme: enzyme [Enterococcus faecalis], encoded by mvaE (Q9FD70)
   enzyme: enzyme [Methylibium petroleiphilum PM1], encoded by Mpe_A3367 (A2SL81)
   enzyme: Acetyl-CoA acetyltransferase [Escherichia coli], encoded by atoB (b2224); located in cytosol
- a 3β-hydroxy-4β-formylmethyl-4α-methylsteroid + NADH + oxygen => a 3β-hydroxy-4α-methylsteroid-4β-carboxylate + NAD+ + H2O (RXN-20108)
   enzyme: 4beta-methylsterol monooxygenase [Methylococcus capsulatus], encoded by sdmA (MCA1016)
- a [histone H3] N6,N6,N6-trimethyl-L-lysine-4 + 2-oxoglutarate + oxygen => a [histone H3]-N6,N6-dimethyl-L-lysine-4 + formaldehyde + succinate + CO2 (RXN-20622)
   enzyme: [histone H3]-N6,N6,N6-trimethyl-L-lysine-4 demethylase [Homo sapiens], encoded by KDM2B (Q8NHM5); cofactors: Fe2+; located in nucleolus, nucleus
- (3β,9β)-4α-demethyl-4α-methylhydroxy-9,19-cyclolanost-3-ol + 2 ferrocytochrome b5 + oxygen + 2 H+ => (3β,9β)-4α-demethyl-4α-formyl-9,19-cyclolanost-3-ol + 2 ferricytochrome b5 + 2 H2O (RXN-21160)
   enzyme: enzyme [Nicotiana benthamiana], encoded by SMO3
   enzyme: enzyme [Solanum lycopersicum], encoded by SMO3 (K4AZ72)
- 2'-phospho-cyclic ADP-ribose + nicotinate => nicotinate-adenine dinucleotide phosphate (RXN-13972)
   enzyme: ADP-ribosyl cyclase/cyclic ADP-ribose hydrolase 1 [Homo sapiens], encoded by CD38 (P28907)
- L-allo-threonine + NADP+ => L-2-amino-3-oxobutanoate + NADPH + H+ (RXN-16000)
   enzyme: L-allo-threonine dehydrogenase [Escherichia coli], encoded by ydfG (b1539); located in cytosol
- adonixanthin + oxygen + a reduced unknown electron carrier => 4'-hydroxyadonixanthin + H2O + an oxidized unknown electron carrier (RXN-18967)
   enzyme: enzyme [Nostoc punctiforme], encoded by crtW148 (B2IZ40)
   enzyme: Zeaxanthin 4-ketolase [Chlamydomonas reinhardtii], encoded by BKT (CHLREDRAFT_185186)
- C-132-carboxypyropheophorbide a => CO2 + pyropheophorbide a (RXN-13939)
   enzyme: Pheophorbidase [Raphanus sativus], encoded by PPD (Q2V0W1)
- pregnenolone + NAD+ <=> progesterone + NADH + H+ (RXN-9722)
   enzyme: 3β-hydroxysteroid dehydrogenase, gene not recorded
   enzyme: enzyme [Digitalis lanata], encoded by 3β-HSD (3β-HSD)
- Δ24-25-sitosterol + NADPH + H+ => sitosterol + NADP+ (RXN-4224)
   enzyme: Delta(24)-sterol reductase [Arabidopsis thaliana], encoded by DWF1 (At3g19820); located in endoplasmic reticulum
- 15-demethoxy-ε-rhodomycinone + oxygen + a reduced unknown electron carrier + H+ => β-rhodomycinone + H2O + CO2 + an oxidized unknown electron carrier (RXN-14867)
   enzyme: 15-demethoxy-ε-rhodomycinone 10-hydroxylase [Streptomyces purpurascens], encoded by rdmB (Q54527); cofactors: S-adenosyl-L-methionine
- thiarsahydroxy-[arsenate reductase] + glutathione + H+ => S-glutathionyl-thiarsahydroxy-[arsenate reductase] + H2O (RXN-21025)
   enzyme: enzyme [Chlamydomonas reinhardtii], encoded by Cre07.g352550.t1.1, Cre01.g024850.t1.2 (A8HQ36)
   enzyme: Glutathione S-transferase omega-1 [Homo sapiens], encoded by GSTO1 (P78417)
   enzyme: Arsenical-resistance protein 2 [Saccharomyces cerevisiae], encoded by ACR2 (YPR200C)
- ATP + an [RNA ligase]-L-lysine => a [DNA ligase]-N6-(5'-adenylyl)-L-lysine + diphosphate + H+ (RXN-17925)
   enzyme: enzyme [Methanothermobacter thermautotrophicus], encoded by MthRnl (O27289)
   enzyme: RNA ligase 2 [Tequatrovirus T4], encoded by Y10A (P32277)
- phosphoribulosylformimino-AICAR-phosphate + ammonia => D-erythro-1-(imidazol-4-yl)-glycerol 3-phosphate + 5-amino-1-(5-phospho-D-ribosyl)imidazole-4-carboxamide + H2O (RXN-17900)
   enzyme: Imidazole glycerol phosphate synthase subunit HisH [Thermotoga maritima], encoded by hisH (TM_1038)
   enzyme: Imidazole glycerol phosphate synthase subunit HisF [Thermotoga maritima], encoded by hisF (TM_1036)
   enzyme: Imidazole glycerol phosphate synthase hisHF, chloroplastic [Arabidopsis thaliana], encoded by At-HF (At4g26900); located in chloroplast
   enzyme: Imidazole glycerol phosphate synthase subunit HisF [Escherichia coli], encoded by hisF (b2025); located in cytosol
   enzyme: Imidazole glycerol phosphate synthase subunit HisH [Escherichia coli], encoded by hisH (b2023); located in cytosol
- α-Kdo-(2->4)-α-Kdo-(2->6)-lipid IVA (E. coli) + ADP-L-glycero-β-D-manno-heptose => H+ + heptosyl-Kdo2-lipid IVA + ADP (RXN0-5057)
   enzyme: ADP-heptose:Kdo2-lipid IVA-heptosyltransferase [Escherichia coli], encoded by waaC (b3621); located in cytosol, inner membrane (sensu Gram-negative Bacteria)
- 2,3-dihydroxybenzoate + oxygen => 2 H+ + 2-carboxymuconate (RXN0-2943)
   enzyme: 2,3-dihydroxybenzoate:oxygen oxidoreductase [Escherichia coli], encoded by cueO (b0123); located in periplasm (sensu Gram-negative Bacteria)
- dGDP + H2O <=> dGMP + phosphate + H+ (RXN-14218)
   enzyme: Putative 8-oxo-dGTP diphosphatase YtkD [Bacillus subtilis], encoded by ytkD (BSU30630)
- β-carotene + oxygen + NADH + H+ => (2S)-hydroxy-all-trans-β-carotene + NAD+ + H2O (RXN-20330)
   enzyme: enzyme [Sphingomonas elodea], encoded by crtG (G5CN54)
- 2 uridine34 in tRNA + oxygen => 2 5-hydroxyuridine34 in tRNA (RXN0-7349)
   enzyme: tRNA U34 hydroxylase [Escherichia coli], encoded by trhO (b1055); located in cytosol
- 30-oxolanosterol + a reduced [NADPH-hemoprotein reductase] + oxygen => 4,4-dimethyl-5-α-cholesta-8,14,24-trien-3-β-ol + an oxidized [NADPH-hemoprotein reductase] + H2O + formate + H+ (EC 1.14.13.70; RXN66-305)
   enzyme: 14-oxolanosterol deformylase [Saccharomyces cerevisiae], encoded by ERG11 (YHR007C); located in plasma membrane (sensu Fungi)
   enzyme: 14-oxolanosterol deformylase [Homo sapiens], encoded by CYP51A1 (Q16850); located in endoplasmic reticulum
- ppGpp + 2 H2O => pGp + 2 phosphate + 2 H+ (RXN0-7291)
   enzyme: ppGpp phosphohydrolase [Escherichia coli], encoded by nudG (b1759); located in cytosol
- S-adenosyl-L-methionine + salicylate + 2 L-cysteine + NADPH => pyochelin + S-adenosyl-L-homocysteine + NADP+ + 4 H2O (RXN-11114)
   enzyme: pyochelin synthase [Pseudomonas aeruginosa], encoded by pchG (Q9HWG5) + pchE (Q9RFM8) + pchD (PA4228)
   enzyme: Pyochelin synthetase PchF [Pseudomonas aeruginosa], encoded by pchF (PA4225)
- ginsenoside Rb2 + H2O => ginsenoside C-O + D-glucopyranose (RXN-14608)
   enzyme: ginsenoside Rb2 3-glucosydase, gene not recorded (protein ginsenosidase type II monomer)
   enzyme: ginsenoside Rb2 3-O-glucosidase [Terrabacter ginsenosidimutans], encoded by bgpA (D2KAT1); inhibited by Hg2+
- a [1-Cys-peroxiredoxin]-(glutathion-S-yl)-L-cysteine + glutathione => a [1-Cys-peroxiredoxin]-L-cysteine + glutathione disulfide (RXN-20696)
   enzyme: Peroxiredoxin-6 [Homo sapiens], encoded by PRDX6 (P30041); located in cytoplasm, cytosol, lysosome, nucleus
- a 2-thiouridine34 in tRNA + a 5,10-methylenetetrahydrofolate + ammonium + GTP + H2O => a 5-aminomethyl-2-thiouridine34 in tRNA + a 7,8-dihydrofolate + GDP + phosphate (RXN0-7083)
   enzyme: 5-aminomethyluridine-tRNA synthase [Escherichia coli], encoded by mnmE (b3706) + mnmG (b3741); cofactors: FAD; located in inner membrane (sensu Gram-negative Bacteria), cytosol
- 3-deoxy-D-arabino-heptulosonate 7-phosphate => 3-deoxy-D-arabino-heptulopyranuronate 7-phosphate (RXN-20673)
   enzyme: enzyme [Bacillus subtilis], encoded by aroB; located in cytosol
   enzyme: Pentafunctional AROM polypeptide [Saccharomyces cerevisiae], encoded by ARO1 (YDR127W); located in cytosol
   enzyme: 3-dehydroquinate synthase [Escherichia coli], encoded by aroB (b3389); located in cytosol
- (S)-1-pyrroline-5-carboxylate + NAD+ + 2 H2O => H+ + L-glutamate + NADH (EC 1.5.1; PYRROLINECARBDEHYDROG-RXN)
   enzyme: 1-pyrroline-5-carboxylate dehydrogenase, gene not recorded; inhibited by sodium chloride
   enzyme: 1-pyrroline-5-carboxylate dehydrogenase [Arabidopsis thaliana], encoded by At5g62530; located in mitochondrion
   enzyme: 1-pyrroline-5-carboxylate dehydrogenase [Bacillus subtilis], encoded by rocA
   enzyme: 1-pyrroline-5-carboxylate dehydrogenase [Saccharomyces cerevisiae], encoded by put2 (YHR037W); located in mitochondrial lumen
   enzyme: 1-pyrroline-5-carboxylate dehydrogenase [Homo sapiens], encoded by ALDH4A1 (P30038)
   enzyme: 1-pyrroline-5-carboxylate dehydrogenase [Escherichia coli], encoded by putA (b1014); located in inner membrane (sensu Gram-negative Bacteria), cytosol
- a mismatched DNA base pair => a properly matched DNA base pair (RXN0-2625)
   enzyme: methyl-directed mismatch repair [Escherichia coli], encoded by mutL (b4170) + mutS (b2733) + mutH (b2831); located in cytosol
